Organism: Homo sapiens
Source: CORUM
Cell line: HEK293T cells
Purification: coimmunoprecipitation
Reference: PMID 21555462

Subunits (2):
- LATS1 (large tumor suppressor kinase 1): Serine/threonine-protein kinase LATS1
- NPHP4 (nephrocystin 4): Nephrocystin-4

Complex: LATS1-NPHP4 complex
Functions: hippo signaling
